# 2-Amino-4-nitrotoluene
KEGG compound C16398
Also called: 5-Nitro-o-toluidine

Properties:
Formula: C7H8N2O2
Exact mass: 152.0586
Mol weight: 152.15

Reactions:
2-Amino-4,6-dinitrotoluene <=> 2-Amino-4-nitrotoluene (R08033)
2-Amino-4-nitrotoluene + 3 NADH + 3 H+ <=> 2,4-Diaminotoluene + 3 NAD+ + 2 H2O (R09230, EC 1.7.1.-)
2,4-Dinitrotoluene + 3 NADH + 3 H+ <=> 2-Amino-4-nitrotoluene + 3 NAD+ + 2 H2O (R09231, EC 1.7.1.-)
2-Amino-4-nitrotoluene + 3 NADPH + 3 H+ <=> 2,4-Diaminotoluene + 3 NADP+ + 2 H2O (R09240, EC 1.7.1.-)
2,4-Dinitrotoluene + 3 NADPH + 3 H+ <=> 2-Amino-4-nitrotoluene + 3 NADP+ + 2 H2O (R09241, EC 1.7.1.-)

Pathways:
Nitrotoluene degradation (map00633)
Microbial metabolism in diverse environments (map01120)

Cross-references:
CAS: 99-55-8
PubChem: 47205696
ChEBI: 66891
J-GLOBAL: J95.089K
